WDR3: pathway-derived functional interactions
Reactome functional interaction network. Organism: Homo sapiens.

- WDR3 is acted on by [activation, catalysis] EXOSC10, EXOSC5, MTREX, XRN2.
- WDR3 is acted on by [activation, same complex, shared input] FCF1, HEATR1, NOL11, NOL6, RPS14, RPS2, RPS6, RPS7, RPS9, RRP36, RRP7A, UTP15, UTP18, UTP4, WDR43, WDR75.
- WDR3 is acted on by [activation] BOP1, FTSJ3, NCL, NIP7, NOL12, RBM28, RPS11, RPS13, RPS15A, RPS16, RPS23, RPS24, RPS27, RPS27L, RPS28, RPS3A, RPS5, RPS8, RRP1.
- WDR3 is acted on by [catalysis] C1D, EXOSC1, EXOSC2, EXOSC3, EXOSC4, EXOSC6, EXOSC7, EXOSC8, EXOSC9, MPHOSPH6.
- WDR3 is functionally linked, without direction, to [same complex] BMS1, DCAF13, DDX47, DDX49, DDX52, DHX37, EMG1, FBL, IMP3, IMP4, KRR1, MPHOSPH10, NOC4L, NOP14, NOP56, NOP58, PDCD11, PWP2, RCL1, RRP9, SNU13, TBL3, UTP11, UTP14A, UTP20, UTP25, UTP3, UTP6, WDR36, WDR46.